# Msr1, macrophage scavenger receptor 1 (Rattus norvegicus)

Lipid-related gene in the LIPID MAPS Proteome Database (LMP013574). Gene ID 498638. UniProt D3ZDS2.

Synonyms: RGD1564316;
Alternate names: macrophage scavenger receptor types I and II;
Map Location: 16q12.1
KEGG pathways: Phagosome
Reactome pathways: Binding and Uptake of Ligands by Scavenger Receptors; Scavenging by Class A Receptors
GO function: low-density lipoprotein particle binding (IEA); scavenger receptor activity (IEA)
GO process: cellular response to organic cyclic compound (IEP); cholesterol transport (IEA); lipoprotein transport (IEA); plasma lipoprotein particle clearance (IEA); positive regulation of cholesterol storage (IEA); positive regulation of macrophage derived foam cell differentiation (IEA)
GO component: cytoplasmic vesicle (IDA); cytosol (IDA); plasma membrane (IDA)
Domains: Collagen triple helix repeat; Macrophage scavenger receptor; SRCR domain; SRCR-like domain